Organism: Escherichia coli K-12 MG1655
Source: RegulonDB 14.5
Location: 3540163-3542964, forward strand
Promoter sequences: the transcription start is the capital letter

Genes in order:
1. feoA (b3408): Fe(2+) transport protein A
2. feoB (b3409): Fe2+ transporter FeoB
3. feoC (b3410): Fe(2+) transport protein FeoC

Transcription units:
- feoA, feoB, feoC, from promoter feoAp (sigma70), start -106 from feoA, sequence accaacattcgcacacattttaagtattgctgatagaaaccattctcattatcattgtgtTgttgattatttaatctctcc; activated by OmpR-P, FNR; repressed by [2Fe-2S] cluster. Strong evidence, PMID 12781516, 8407793, 31964733, 32385082.

Operon: feoABC
